AMP biosynthesis via de novo pathway in Prochlorococcus marinus (strain SARG / CCMP1375 / SS120)

Class: Purine metabolism

Sub-pathway: AMP from IMP
Step 1 of 2: Adenylosuccinate synthetase, gene purA (Pro_0506), UniProt Q7VD77, EC 6.3.4.4
  IMP + L-aspartate + GTP = N(6)-(1,2-dicarboxyethyl)-AMP + GDP + phosphate + 2 H(+) [RHEA:15753]
  Cofactors: Mg(2+)
  Location: Cytoplasm
  Evidence for the pathway: by sequence model
